MNXR194244: reaction in the MetaNetX namespace

Reaction: 3,8,9,10-tetrahydroxy-6-methyl-1,4-dihydroanthracen-1-one + H(+) + NADPH = (3R)-3,8,9,10-tetrahydroxy-6-methyl-1,2,3,4-tetrahydroanthracen-1-one + NADP(+)
Mass and charge balanced.
Compounds:
- 3,8,9,10-tetrahydroxy-6-methyl-1,4-dihydroanthracen-1-one (MNXM1115095; chebi:150020), C15H12O5, charge 0, SMILES CC1=CC2=C(C(O)=C1)C(O)=C1C(=O)C=C(O)CC1=C2O
- H(+) (MNXM1; mnx:PROTON), H, charge 1, SMILES [H+]
- NADPH (MNXM738702; chebi:57783), C21H26N7O17P3, charge -4, SMILES NC(=O)C1=CN([C@@H]2O[C@H](COP(=O)([O-])OP(=O)([O-])OC[C@H]3O[C@@H](N4C=NC5=C4N=CN=C5N)[C@H](OP(=O)([O-])[O-])[C@@H]3O)[C@@H](O)[C@H]2O)C=CC1
- (3R)-3,8,9,10-tetrahydroxy-6-methyl-1,2,3,4-tetrahydroanthracen-1-one (MNXM1115096; chebi:150021), C15H14O5, charge 0, SMILES CC1=CC2=C(C(O)=C1)C(O)=C1C(=O)C[C@H](O)CC1=C2O
- NADP(+) (MNXM5; chebi:58349), C21H25N7O17P3, charge -3, SMILES NC(=O)C1=CC=C[N+]([C@@H]2O[C@H](COP(=O)([O-])OP(=O)([O-])OC[C@H]3O[C@@H](N4C=NC5=C4N=CN=C5N)[C@H](OP(=O)([O-])[O-])[C@@H]3O)[C@@H](O)[C@H]2O)=C1
EC numbers: 1.3.1

The same reaction in each source database:
- MetaCyc RXN-21587: 3,8,9,10-tetrahydroxy-6-methyl-1,4-dihydroanthracen-1-one + NADPH + H+ => (3R)-3-hydroxy-3,4-dihydroanthracen-1(2H)-one + NADP+
- Rhea 64292: 3,8,9,10-tetrahydroxy-6-methyl-1,4-dihydroanthracen-1-one + NADPH + H(+) = (3R)-3,8,9,10-tetrahydroxy-6-methyl-1,2,3,4-tetrahydroanthracen-1-one + NADP(+)
